Aspirin
Canis lupus familiaris, Comparative Toxicogenomics Database, MeSH D001241

Aspirin results in decreased activity of protein alternative form:
- PTGS1 (PMID 12242329)
